ZNF497 (Homo sapiens): relations recorded in Comparative Toxicogenomics Database

ZNF497 is affected by 3,3',5-triiodo-L-thyronine [PMID 23397585]; Resveratrol [PMID 23557933]; amiodarone [PMID 19774075]; aristolochic acid A [PMID 33212167]; benzo[a]pyrene [PMID 27901495]; butanal [PMID 26079696]; hydroquinone O-beta-D-glucopyranoside [PMID 17103032]; iron dichloride [PMID 35984750]; kojic acid [PMID 16595896]; propanal [PMID 26079696]; valproic acid [PMID 28001369, 29154799].